TYS1 (SGD:S000003417)
Organism: Saccharomyces cerevisiae S288C
Type: Gene Ontology causal activity model

Annotated activities:
- TYS1 has mRNA binding [high throughput direct assay: PMID 23222640]
- TYS1 has no recorded biological process [no data found: GO_REF:0000015]
- TYS1 has tyrosine-tRNA ligase activity [direct assay: PMID 782885, PMID 8509419]
Other statements:
- TYS1 (located in cytoplasm) [direct assay: PMID 11359929]
- TYS1 (located in cytoplasmic stress granule) [high throughput direct assay: PMID 26777405]
- TYS1 (located in nucleus) [direct assay: PMID 11359929]
- TYS1 (located in nucleus) [mutant phenotype: PMID 11359929]